Pathway figure: Canonical and non-canonical NFKB signaling pathway
Paper: The Role of Protein Methyltransferases in Immunity. Chaoran Song, et al. Molecules. 2024 Jan;29(2). PMC10819338, F5
Candidate Homo sapiens genes, from OCR of the figure and alias matching: IL1R1, TNFRSF1A, IKBKG, IKBKB, CD40, ARHGEF7, ASCC1, H3P40, RELA, TNFRSF13C, TNFRSF11A, MAP3K14, MAP4K4, CHUK, CUX1, NFKB2, OAS3, PMEL, SART3, TPX2, SND1, ASCC2, RELB, FKBP4, GTF2H4, PMPCB, PSIP1, H3P42

Caption: The canonical and non-canonical NF-κB signaling pathway. The canonical pathway is triggered by TLRs, TNFRs, and IL-1R, leading to the phosphorylation and degradation of the inhibitory protein IκB. NF-κB is activated by its release from the IκB-containing complex and translocates into the nucleus. The non-canonical pathway depends on the activation of p100/RelB complex by BAFFR, CD40, and RANK. This cascade involves the phosphorylation of NIK, which in turn phosphorylates IKKα. Subsequently, the p52-RelB heterodimer is activated and translocates to the nucleus
